BMS-986260
Type: synthetic organic

Targets:
- activin A receptor type 1 [ACVR1] (inhibitor, inhibition; pIC50 7.2; human; PMID 32071685)
- activin A receptor type 1B [ACVR1B] (inhibitor, inhibition; pIC50 7.5; human; PMID 32071685)
- transforming growth factor beta receptor 1 [TGFBR1] (inhibitor, inhibition; pIC50 8.8; human; PMID 32071685)